Valine, Leucine, and Isoleucine Metabolism in Shigella boydii Sb227
Subsystem of iSBO_1134, a genome-scale metabolic model of Shigella boydii Sb227. It holds 16 reactions and 15 genes.

- (R)-2,3-Dihydroxy-3-methylbutanoate -> 3-Methyl-2-oxobutanoate + H2O in the cytosol. Dihydroxy-acid dehydratase (2,3-dihydroxy-3-methylbutanoate) (EC 4.2.1.9), encoded by ilvD. Rhea 24810, 24811; KEGG R04441; MetaNetX MNXR97358.
- 3-Methyl-2-oxobutanoate + Acetyl-CoA + H2O -> 3-Carboxy-3-hydroxy-4-methylpentanoate + Coenzyme A + H+ in the cytosol. 2-isopropylmalate synthase (EC 2.3.3.13), encoded by leuA. Rhea 21527, 21525; KEGG R01213; MetaNetX MNXR100879.
- 2-Isopropylmaleate + H2O <-> 3-Carboxy-3-hydroxy-4-methylpentanoate in the cytosol. 2-isopropylmalate hydratase (EC 4.2.1.33), encoded by leuD and leuC. Rhea 16293, 16295; KEGG R03968; MetaNetX MNXR100826.
- 2-Oxoglutarate + L-Valine <-> 3-Methyl-2-oxobutanoate + L-Glutamate in the cytosol. Valine transaminase (EC 2.6.1.42, 2.6.1.6), encoded by ilvE. Rhea 24813, 24816; KEGG R01214; MetaNetX MNXR96230.
- 3-Methyl-2-oxobutanoate + L-Alanine <-> Pyruvate + L-Valine in the cytosol. Valine-pyruvate aminotransferase (EC 2.6.1.66), encoded by avtA. Rhea 22915, 22914; KEGG R01215; MetaNetX MNXR105217.
- 2-Oxobutanoate + H+ + Pyruvate -> (S)-2-Aceto-2-hydroxybutanoate + CO2 in the cytosol. 2-aceto-2-hydroxybutanoate synthase (EC 2.2.1.6), encoded by (ilvN and ilvB) or (ilvI and ilvH). Rhea 27657, 27655; KEGG R08648; MetaNetX MNXR95260.
- (S)-2-Aceto-2-hydroxybutanoate + H+ + Nicotinamide adenine dinucleotide phosphate - reduced <-> (R)-2,3-Dihydroxy-3-methylpentanoate + Nicotinamide adenine dinucleotide phosphate in the cytosol. Ketol-acid reductoisomerase (2-Acetolactate) (EC 1.1.1.86), encoded by ilvC. Rhea 13496, 13494; MetaNetX MNXR100902.
- (R)-2,3-Dihydroxy-3-methylpentanoate -> (S)-3-Methyl-2-oxopentanoate + H2O in the cytosol. Dihydroxy-acid dehydratase (2,3-dihydroxy-3-methylpentanoate) (EC 4.2.1.9), encoded by ilvD. Rhea 27694, 27696; KEGG R05070; MetaNetX MNXR97359.
- 2-Oxoglutarate + L-Isoleucine <-> (S)-3-Methyl-2-oxopentanoate + L-Glutamate in the cytosol. Isoleucine transaminase (EC 2.6.1.42), encoded by ilvE. Rhea 24803, 24802; KEGG R02199; MetaNetX MNXR96228.
- 4-Methyl-2-oxopentanoate + L-Glutamate -> 2-Oxoglutarate + L-Leucine in the cytosol. Leucine transaminase (irreversible) (EC 2.6.1.42, 2.6.1.6, 2.6.1.67), encoded by ilvE or tyrB. Rhea 18323, 18324; KEGG R01090; MetaNetX MNXR96229.
- H+ + 2 Pyruvate -> (S)-2-Acetolactate + CO2 in the cytosol. Acetolactate synthase (EC 2.2.1.6), encoded by (ilvN and ilvB) or (ilvI and ilvH). Rhea 25252, 25251; KEGG R00226; MetaNetX MNXR95271.
- (R)-2,3-Dihydroxy-3-methylbutanoate + Nicotinamide adenine dinucleotide phosphate <-> (S)-2-Acetolactate + H+ + Nicotinamide adenine dinucleotide phosphate - reduced in the cytosol. Ketol-acid reductoisomerase (2,3-dihydroxy-3-methylbutanoate) (EC 1.1.1.86, 1.1.1.383), encoded by ilvC. Rhea 22070, 22068; KEGG R04439; MetaNetX MNXR97523.
- 3-Carboxy-2-hydroxy-4-methylpentanoate + Nicotinamide adenine dinucleotide -> 3-Carboxy-4-methyl-2-oxopentanoate + H+ + Nicotinamide adenine dinucleotide - reduced in the cytosol. 3-isopropylmalate dehydrogenase (EC 1.1.1.85), encoded by leuB. Rhea 10894, 10893; KEGG R04426; MetaNetX MNXR100878.
- 3-Carboxy-4-methyl-2-oxopentanoate + H+ -> 4-Methyl-2-oxopentanoate + CO2 in the cytosol. 2-Oxo-4-methyl-3-carboxypentanoate decarboxylation (EC 1.1.1.85), spontaneous (no gene). Rhea 25078, 25080; KEGG R01652; MetaNetX MNXR102180.
- 3-Carboxy-2-hydroxy-4-methylpentanoate <-> 2-Isopropylmaleate + H2O in the cytosol. 3-isopropylmalate dehydratase (EC 4.2.1.33), encoded by leuD and leuC. Rhea 10679, 10677; KEGG R04001; MetaNetX MNXR100827.
- L-Threonine -> 2-Oxobutanoate + Ammonium in the cytosol. L-threonine deaminase (EC 4.3.1.19), encoded by tdcB or ilvA. Rhea 22108, 22111; KEGG R00996; MetaNetX MNXR104714.

Genes: ilvN, ilvB, ilvI, ilvH, ilvD, ilvE, leuB, leuD, leuC, leuA, ilvC, tyrB, tdcB, ilvA, avtA